EC 3.2.2.25: N-methyl nucleosidase

Other names: 7-methylxanthosine nucleosidase; methylpurine nucleosidase; N-MeNase; N-methyl nucleoside hydrolase
Class: Hydrolases (EC 3.-.-.-) > Glycosylases (EC 3.2.-.-) > Hydrolyzing N-glycosyl compounds (EC 3.2.2.-)
Reaction catalysed:
- 7-methylxanthosine + H2O = 7-methylxanthine + D-ribose + H(+)
Rhea reactions: 7-methylxanthosine + H2O = 7-methylxanthine + D-ribose + H(+) (RHEA:10880)
Comments:
- Preferentially hydrolyzes 3- and 7-methylpurine nucleosides, such as 3-methylxanthosine, 3-methyladenosine and 7-methylguanosine.
- Hydrolysis of 7-methylxanthosine to form 7-methylxanthine is the second step in the caffeine biosynthesis pathway.
